dhx8 (ZFIN:ZDB-GENE-050809-39)
GO-CAM causal activity model. Organism: Danio rerio.

Annotated activities:
- dhx8 acts causally upstream of or within primitive hemopoiesis [mutant phenotype: PMID 22411201]
- dhx8 acts causally upstream of or within mRNA splicing, via endonucleolytic cleavage and ligation [mutant phenotype: PMID 22411201]
- dhx8 acts causally upstream of or within cell division [mutant phenotype: PMID 22411201]
Other statements:
- dhx8 (located in nucleus) [direct assay: PMID 22411201]